# BPSS0970 regulon

Organism: Burkholderia vietnamiensis G4
Source: RegPrecise 3
Regulator type: Transcription factor
Size: 2 genes in 1 operons
Method: comparative genomics reconstruction; positions are relative to the first gene's start codon

Regulated operons:
Operon fdhA2-COG3781
  Site: AACTGTACTCTTTTT-(10)-AGGTGTACACACAGC at -90 (score 9.5)
  fdhA2 (Bcep1808_5104): Putative formate dehydrogenase oxidoreductase protein
  COG3781 (Bcep1808_5105): putative membrane protein

Regulator family: GntR/MocR
Regulator locus tag: Bcep1808_5103
Regulog: BPSS0970 - Burkholderia
